EC 3.1.3.86: phosphatidylinositol-3,4,5-trisphosphate 5-phosphatase (BRENDA) (part 1 of 2)
MetaCyc pathways: 3-phosphoinositide degradation

Protein:
- Homo sapiens, Rattus norvegicus, Mus musculus, Danio rerio, Trypanosoma brucei [Jackson 1995, Vandeput 2006, Drayer 1996a, Drayer 1996b, Zwaenepoel 2010, Paternotte 2005, Pesesse 1998, Lioubin 1996, Woscholski 1995, Giuriato 1997, Woscholski 1997, Pesesse 2001, Damen 1996, Kuehbacher 2012, Ijuin 2012, Tu 2014, Cestari 2019]
- African green monkey; Chlorocebus aethiops [Ooms 2009]
- INPP5D (Q92835); Homo sapiens [Russo 2015]
- INPPL1 (O15357); Homo sapiens [Ramos 2018, Gorgani-Firuzjaee 2015a, Thomas 2017, Le Coq 2017, Gorgani-Firuzjaee 2015b, Rajadurai 2016, Elong Edimo 2016, Ghosh 2018, Hoekstra 2016, Le Coq 2016]
- INPPL1 (O15357), INPP5D (Q92835); Homo sapiens [Dempke 2018]
- INPPL1 (O15357), INPP5D (Q92835) (INPPL1 (O15357): isoform SHIP2; INPP5D (Q92835): isoform SHIP1); Homo sapiens [Wisniewski 1999, Eramo 2016]

Natural substrates and products:
- SHIP2 does not hydrolyze 1-phosphatidyl-1D-myo-inositol 1,3,4,5-tetrakisphosphate in vitro; Homo sapiens [Wisniewski 1999]
- 1-phosphatidyl-1D-myo-inositol 1,3,4,5-tetrakisphosphate + H2O -> 1-phosphatidyl-1D-myo-inositol 1,3,4-trisphosphate + phosphate; Homo sapiens [Dempke 2018]
- 1-phosphatidyl-1D-myo-inositol 1,3,4,5-tetrakisphosphate + H2O -> 1-phosphatidyl-1D-myo-inositol 1,3,4-trisphosphate + phosphate (substrate of isoform SHIP1 in vitro); Homo sapiens [Wisniewski 1999]
- 1-phosphatidyl-1D-myo-inositol 3,4,5-trisphosphate + H2O -> 1-phosphatidyl-1D-myo-inositol 3,4-bisphosphate + phosphate; Homo sapiens, Trypanosoma brucei [Ramos 2018, Eramo 2016, Thomas 2017, Le Coq 2017, Rajadurai 2016, Ghosh 2018, Cestari 2019, Dempke 2018, Hoekstra 2016, Le Coq 2016]
- 1-phosphatidyl-1D-myo-inositol 3,4,5-trisphosphate + H2O -> 1-phosphatidyl-1D-myo-inositol 3,4-bisphosphate + phosphate (in vivo substrate of SHIP2); Homo sapiens [Vandeput 2006]
- 1-phosphatidyl-1D-myo-inositol 3,4,5-trisphosphate + H2O -> 1-phosphatidyl-1D-myo-inositol 3,4-bisphosphate + phosphate (preferred substrate); Homo sapiens [Elong Edimo 2016]
- 1-phosphatidyl-1D-myo-inositol 3,4,5-trisphosphate + H2O -> 1-phosphatidyl-1D-myo-inositol 3,4-bisphosphate + phosphate (substrate of isoforms SHIP2 and SHIP1 in vitro); Homo sapiens [Wisniewski 1999]
- 1-phosphatidyl-1D-myo-inositol 4,5-bisphosphate + H2O -> 1-phosphatidyl-1D-myo-inositol 4-phosphate + phosphate; Homo sapiens, Trypanosoma brucei [Elong Edimo 2016, Ghosh 2018, Cestari 2019]

Substrates and products:
- cytosolic Ptdlns(3,4,5)P3 5-phosphatase which associates with phosphoinositide 3-kinase does not metabolize phosphatidylinositol 4,5-bisphosphate, inositol 1,4,5-trisphosphate or inositol 1,3,4,5-tetraphosphate; Homo sapiens [Jackson 1995]
- synaptojanin accounts for the major part of the active PtdIns(3,4,5)P3 5-phosphatase activity in rat brain; Rattus norvegicus [Woscholski 1997]
- 1-phosphatidyl-1D-myo-inositol 1,3,4,5-tetrakisphosphate + H2O -> 1-phosphatidyl-1D-myo-inositol 1,3,4-trisphosphate + phosphate; Homo sapiens, Rattus norvegicus [Drayer 1996b, Pesesse 1998]
- 1-phosphatidyl-1D-myo-inositol 3,4,5-trisphosphate + H2O -> 1-phosphatidyl-1D-myo-inositol 3,4-bisphosphate + phosphate; Homo sapiens, Rattus norvegicus, Mus musculus, Chlorocebus aethiops [Jackson 1995, Drayer 1996a, Drayer 1996b, Zwaenepoel 2010, Paternotte 2005, Pesesse 1998, Lioubin 1996, Woscholski 1995, Giuriato 1997, Woscholski 1997, Pesesse 2001, Ooms 2009, Damen 1996]
- 1-phosphatidyl-1D-myo-inositol 3,4,5-trisphosphate + H2O -> 1-phosphatidyl-1D-myo-inositol 3,4-bisphosphate + phosphate (best substrate); Homo sapiens [Ramos 2018]
- 1-phosphatidyl-1D-myo-inositol 3,4,5-trisphosphate + H2O -> 1-phosphatidyl-1D-myo-inositol 3,4-bisphosphate + phosphate (in vitro substrate of SHIP2); Homo sapiens [Vandeput 2006]
- 1-phosphatidyl-1D-myo-inositol 4,5-bisphosphate + H2O -> 1-phosphatidyl-1D-myo-inositol 4-phosphate + phosphate; Rattus norvegicus [Woscholski 1995]
- 1D-myo-inositol 1,3,4,5-tetrakisphosphate + H2O -> 1-phosphatidyl-1D-myo-inositol 1,3,4-trisphosphate + phosphate; Homo sapiens, Mus musculus [Giuriato 1997, Damen 1996]
- inositol 1,3,4,5-tetrakisphosphate + H2O -> ?; Homo sapiens [Le Coq 2017]
- inositol 1,3,4,5-tetrakisphosphate + H2O -> ? (in vitro substrate of SHIP2); Homo sapiens [Vandeput 2006]

Metals and ions:
- Zn2+, Ca2+ and Mn2+ do not support enzyme activity; Rattus norvegicus [Woscholski 1995]
- Mg2+ (dependent on); Rattus norvegicus, Mus musculus [Woscholski 1995, Damen 1996]

Activators (+):
- SHIP2 enzyme activity with phosphatidylinositol 3,4,5-trisphosphate is 11fold stimulated in the presence of 0.02 mM vesicles of phosphatidylserine. 0.2 mM vesicles of phosphatidylcholine stimulate 2fold phosphatidylinositol 3,4,5-trisphosphate phosphatase activity of SHIP2; Homo sapiens [Vandeput 2006]
- vinexin beta does not affect PtdIns(3,4,5)P3 5-phosphatase activity of SHIP2; Mus musculus [Paternotte 2005]
- AQX-016A; Homo sapiens [Thomas 2017]

Inhibitors (-):
- N-ethylmaleimide, orthophosphate, 4-nitrophenylphosphate, glycerolbisphosphate, inositol hexakisphosphate and (1R,2R,4R)-cyclohexane-1,2,4-trismethylenesulfonate are without significant effect on the enzyme activity; Rattus norvegicus [Woscholski 1995]
- an amine tethered to the quinoline core is required for SHIP inhibition; Homo sapiens [Russo 2015]
- not inhibited by 3-alpha-aminocholestane; Homo sapiens [Thomas 2017]
- the enzyme is insensitive to N-ethylmaleimide, InsPh and 2,3-bisphosphoglycerate; Rattus norvegicus [Drayer 1996b]
- (2R)-2-[(S)-[5,7-dichloro-3-adamantyl)naphthalen-1-yl](hydroxy)methyl]piperidin-1-ium; Homo sapiens [Thomas 2017]
- (2R)-2-[(S)-hydroxy(2-phenylbenzo[h]quinolin-4-yl)methyl]piperidin-1-ium; Homo sapiens [Thomas 2017]
- 2,3-bisphosphoglycerate; Homo sapiens [Drayer 1996a]
- 2-[1-(2,4-dichlorobenzyl)-2-methyl-5-(methylmercapto)-1H-indol-3-yl] ethanaminium chloride; Homo sapiens [Hoekstra 2016]
- 2-[1-(2-chlorobenzyl)-2-methyl-5-(methylmercapto)-1H-indol-3-yl] ethanaminium chloride; Homo sapiens [Hoekstra 2016]
- 2-[1-[(2,4-dichlorophenyl)methyl]-2-methyl-5-(methylsulfanyl)-1H-indol-3-yl]ethan-1-aminium (40% inhibition at 0.5 mM); Homo sapiens [Thomas 2017]
- 2-[1-[(2-chlorophenyl)methyl]-2-methyl-5-(methylsulfanyl)-1H-indol-3-yl]ethan-1-aminium; Homo sapiens [Thomas 2017]
- 3-[(2,4-dichlorophenyl)methoxy]-N-[(2,6-difluorophenyl)methyl]thiophene-2-carboxamide (AS1938909, competitive inhibitor of SHIP2); Homo sapiens [Thomas 2017]
- 3-[(4-chlorophenyl)methoxy]-N-[(1S)-1-phenylethyl]thiophene-2-carboxamide (AS1949490, competitive inhibitor of SHIP2); Homo sapiens [Thomas 2017]
- 3-alpha-aminocholestane (selective inhibitor of isoform SHIP-1); Homo sapiens [Dempke 2018]
- 4-hydroxymercuribenzoate; Homo sapiens [Drayer 1996a]
- AQX-1125 (Rosiptor, inhibitor of isoform SHIP-1); Homo sapiens [Dempke 2018]
- AS1949490; Homo sapiens [Ghosh 2018]
- benzene 1,2,3,4-tetrayl tetrakis(phosphate); Homo sapiens [Thomas 2017]
- benzene 1,2,3,5-tetrayl tetrakis(phosphate); Homo sapiens [Thomas 2017]
- benzene 1,2,4,5-tetrayl tetrakis(phosphate); Homo sapiens [Thomas 2017]
- biphenyl 2,3',4,5',6-pentayl pentakis(phosphate); Homo sapiens [Thomas 2017]
- EDTA; Mus musculus [Damen 1996]
- inositol hexakissulfate (inhibitory at high concentrations); Rattus norvegicus [Woscholski 1995]
- N-(4-[[(4-chlorophenyl)methoxy]methyl]pyridin-2-yl)-2-phenylacetamide; Homo sapiens [Thomas 2017]
- N-(4-[[(4-chlorophenyl)methoxy]methyl]pyridin-2-yl)-3-phenylpropanamide; Homo sapiens [Thomas 2017]
- N-[4-[(4-chlorophenyl)methoxy]pyridin-2-yl]-2-(2,6-difluorophenyl)acetamide; Homo sapiens [Thomas 2017]
- N-[4-[(4-chlorophenyl)methoxy]pyridin-2-yl]-2-phenylacetamide; Homo sapiens [Thomas 2017]
- N-[4-[(4-chlorophenyl)methoxy]pyridin-2-yl]-3-phenylpropanamide; Homo sapiens [Thomas 2017]
- neomycin (partial inhibition); Rattus norvegicus [Woscholski 1995]
- NGD-61338; Homo sapiens [Thomas 2017]
- NSC13480; Homo sapiens [Dempke 2018]
- NSC13480 (development of stereoselctive synthetic route to inhibitor); Homo sapiens [Russo 2015]
- NSC305787; Homo sapiens [Dempke 2018]
- NSC305787 (development of stereoselctive synthetic route to inhibitor); Homo sapiens [Russo 2015]
- phosphatidylinositol 4,5-bisphosphate (strong inhibition at low micromolar concentrations); Rattus norvegicus [Woscholski 1995]
- phosphatidylinositol 4-phosphate (inhibition at low micromolar concentrations); Rattus norvegicus [Woscholski 1995]
- sodium stibogluconate (inhibitor of isoform SHIP-1); Homo sapiens [Dempke 2018]
- TNO155 (inhibitor of isoform SHIP-2); Homo sapiens [Dempke 2018]
- vanadate (partial inhibition at millimolar concentrations); Rattus norvegicus [Woscholski 1995]

Ki:
- 0.00057 mM for 3-[(2,4-dichlorophenyl)methoxy]-N-[(2,6-difluorophenyl)methyl]thiophene-2-carboxamide (pH and temperature not specified in the publication); Homo sapiens [Thomas 2017]
- 0.00062 mM for 3-[(4-chlorophenyl)methoxy]-N-[(1S)-1-phenylethyl]thiophene-2-carboxamide (pH and temperature not specified in the publication); Homo sapiens [Thomas 2017]
- 0.03 mM for (2R)-2-[(S)-hydroxy(2-phenylbenzo[h]quinolin-4-yl)methyl]piperidin-1-ium (pH and temperature not specified in the publication); Homo sapiens [Thomas 2017]
- 0.063 mM for (2R)-2-[(S)-[5,7-dichloro-3-adamantyl)naphthalen-1-yl](hydroxy)methyl]piperidin-1-ium (pH and temperature not specified in the publication); Homo sapiens [Thomas 2017]
- 0.5 mM for 2-[1-[(2-chlorophenyl)methyl]-2-methyl-5-(methylsulfanyl)-1H-indol-3-yl]ethan-1-aminium (pH and temperature not specified in the publication); Homo sapiens [Thomas 2017]

IC50:
- 0.00057 mM for 3-[(2,4-dichlorophenyl)methoxy]-N-[(2,6-difluorophenyl)methyl]thiophene-2-carboxamide (pH and temperature not specified in the publication); Homo sapiens [Thomas 2017]
- 0.00062 mM for 3-[(4-chlorophenyl)methoxy]-N-[(1S)-1-phenylethyl]thiophene-2-carboxamide (pH and temperature not specified in the publication); Homo sapiens [Thomas 2017]
- 0.03 mM for (2R)-2-[(S)-hydroxy(2-phenylbenzo[h]quinolin-4-yl)methyl]piperidin-1-ium (pH and temperature not specified in the publication); Homo sapiens [Thomas 2017]
- 0.063 mM for (2R)-2-[(S)-[5,7-dichloro-3-adamantyl)naphthalen-1-yl](hydroxy)methyl]piperidin-1-ium (pH and temperature not specified in the publication); Homo sapiens [Thomas 2017]
- 0.5 mM for 2-[1-[(2-chlorophenyl)methyl]-2-methyl-5-(methylsulfanyl)-1H-indol-3-yl]ethan-1-aminium (pH and temperature not specified in the publication); Homo sapiens [Thomas 2017]

KM:
- 0.001 mM for 1-phosphatidyl-1D-myo-inositol 3,4,5-trisphosphate (in the presence of 5 mM MgCl2, 0.5 mM EGTA, 50 mM Tris, pH 7.4, temperature not specified in the publication); Rattus norvegicus [Woscholski 1995]
- 0.0316 mM for 1-phosphatidyl-1D-myo-inositol 4,5-bisphosphate (mutant enzyme D360A/N362A, at pH 7.5 and 25°C); Trypanosoma brucei [Cestari 2019]
- 0.043 mM for 1-phosphatidyl-1D-myo-inositol 3,4,5-trisphosphate (wild type enzyme, at pH 7.0 and 23°C); Homo sapiens [Le Coq 2017]
- 0.059 mM for 1-phosphatidyl-1D-myo-inositol 3,4,5-trisphosphate (mutant enzyme R649A, at pH 7.0 and 23°C); Homo sapiens [Le Coq 2017]
- 0.061 mM for 1-phosphatidyl-1D-myo-inositol 3,4,5-trisphosphate (mutant enzyme F593D/L597D, at pH 7.0 and 23°C); Homo sapiens [Le Coq 2017]
- 0.0738 mM for 1-phosphatidyl-1D-myo-inositol 4,5-bisphosphate (wild type enzyme, at pH 7.5 and 25°C); Trypanosoma brucei [Cestari 2019]
- 0.082 mM for Inositol 1,3,4,5-tetrakisphosphate (mutant enzyme F593D/L597D, at pH 7.0 and 23°C); Homo sapiens [Le Coq 2017]
- 0.088 mM for 1-phosphatidyl-1D-myo-inositol 3,4,5-trisphosphate (wild type enzyme, at pH 7.5 and 25°C); Trypanosoma brucei [Cestari 2019]
- 0.098 mM for Inositol 1,3,4,5-tetrakisphosphate (wild type enzyme, at pH 7.0 and 23°C); Homo sapiens [Le Coq 2017]
- 0.1 mM for 1-phosphatidyl-1D-myo-inositol 4,5-bisphosphate (in the presence of 5 mM MgCl2, 0.5 mM EGTA, 50 mM Tris, pH 7.4, temperature not specified in the publication); Rattus norvegicus [Woscholski 1995]
- 0.126 mM for Inositol 1,3,4,5-tetrakisphosphate (mutant enzyme R649A, at pH 7.0 and 23°C); Homo sapiens [Le Coq 2017]

kcat:
- 0.69 s-1 for 1-phosphatidyl-1D-myo-inositol 3,4,5-trisphosphate (wild type enzyme, at pH 7.0 and 23°C); Homo sapiens [Le Coq 2017]
- 1.2 s-1 for Inositol 1,3,4,5-tetrakisphosphate (mutant enzyme F593D/L597D, at pH 7.0 and 23°C); Homo sapiens [Le Coq 2017]
- 1.32 s-1 for Inositol 1,3,4,5-tetrakisphosphate (wild type enzyme, at pH 7.0 and 23°C); Homo sapiens [Le Coq 2017]
- 1.35 s-1 for 1-phosphatidyl-1D-myo-inositol 3,4,5-trisphosphate (mutant enzyme R649A, at pH 7.0 and 23°C); Homo sapiens [Le Coq 2017]
- 1.64 s-1 for Inositol 1,3,4,5-tetrakisphosphate (mutant enzyme R649A, at pH 7.0 and 23°C); Homo sapiens [Le Coq 2017]
- 140.5 s-1 for 1-phosphatidyl-1D-myo-inositol 4,5-bisphosphate (wild type enzyme, at pH 7.5 and 25°C); Trypanosoma brucei [Cestari 2019]
- 28.2 s-1 for 1-phosphatidyl-1D-myo-inositol 4,5-bisphosphate (mutant enzyme D360A/N362A, at pH 7.5 and 25°C); Trypanosoma brucei [Cestari 2019]
- 4.44 s-1 for 1-phosphatidyl-1D-myo-inositol 3,4,5-trisphosphate (mutant enzyme F593D/L597D, at pH 7.0 and 23°C); Homo sapiens [Le Coq 2017]
- 57.5 s-1 for 1-phosphatidyl-1D-myo-inositol 3,4,5-trisphosphate (wild type enzyme, at pH 7.5 and 25°C); Trypanosoma brucei [Cestari 2019]

kcat/KM:
- 1900 mM-1 s-1 for 1-phosphatidyl-1D-myo-inositol 4,5-bisphosphate (wild type enzyme, at pH 7.5 and 25°C); Trypanosoma brucei [Cestari 2019]
- 653 mM-1 s-1 for 1-phosphatidyl-1D-myo-inositol 3,4,5-trisphosphate (wild type enzyme, at pH 7.5 and 25°C); Trypanosoma brucei [Cestari 2019]
- 892 mM-1 s-1 for 1-phosphatidyl-1D-myo-inositol 4,5-bisphosphate (mutant enzyme D360A/N362A, at pH 7.5 and 25°C); Trypanosoma brucei [Cestari 2019]

Function:
- malfunction (apoptosis in MDA-MB-231 cells is increased in SHIP2-depleted cells as compared to control cells); Homo sapiens [Ghosh 2018]
- malfunction (cell adhesion to collagen-I-coated dishes is decreased in SHIP2-deicient MEF cells compared with wild type cells); Mus musculus [Paternotte 2005]
- malfunction (depletion of SHIP 5'-phosphatases increases neutrophil wound attraction and random motility through a PI3K-dependent pathway. Ectopic expression of the SHIP1 phosphatase domain impairs neutrophil migration); Danio rerio [Kuehbacher 2012]
- malfunction (disruption of the enzyme-Mena interaction in cancer cells leads to attenuated capacity for extracellular matrix degradation and invasion in vitro, as well as reduced metastasis in vivo); Homo sapiens [Rajadurai 2016]
- malfunction (enzyme deficiency leads to myeloproliferation and B-cell lymphoma in mice); Homo sapiens [Dempke 2018]
- malfunction (enzyme depletion inhibits cell migration of glioblastoma cells); Homo sapiens [Elong Edimo 2016]
- malfunction (enzyme mutations are associated with opsismodysplasia. Mice expressing a germline catalytically inactive SHIP2 mutant protein are viable, but have defects in the development of muscle, adipose tissue and the female genital tract, as well as in somatic growth); Homo sapiens [Thomas 2017]
- malfunction (isoform SHIP2 inhibition or knockdown inhibits cell migration and reduces phosphorylated protein kinase B levels, resulting in sensitivity to chemotherapeutics); Homo sapiens [Hoekstra 2016]
- metabolism (the enzyme participates in the insulin signalling pathway in vivo); Homo sapiens [Vandeput 2006]
- physiological function (PR130/Balpha1 and SHIP2 partially colocalize in untreated HeLa cells, and both translocate to the cell membrane on epidermal growth factor stimulation. Protein phosphatase 2A PR130/Balpha1 subunit binds to the SH2 domain-containing inositol polyphosphate 5-phosphatase 2 and prevents epidermal growth factor-induced epidermal growth factor receptor degradation sustaining epidermal growth factor-mediated signaling); Homo sapiens [Zwaenepoel 2010]
- physiological function (SHIP is involved in platelet activation evoked by thrombin); Homo sapiens [Giuriato 1997]
- physiological function (SHIP phosphatases serve as a brake that limit neutrophil motility and inflammation, at least in part through their effects on PI3K signaling); Danio rerio [Kuehbacher 2012]
- physiological function (SHIP2 interaction with vinexin alpha promotes the localization of SHIP2 at the periphery of the cells leaving its catalytic site intact. SHIP2 is active both as a PtdIns(3,4,5)P3 5-phosphatase and as a modulator of focal contact formation); Mus musculus [Paternotte 2005]
- physiological function (high glucose induces SHIP2 mRNA and protein levels in HepG2 cells. Overexpression of a dominant negative mutant SHIP2 ameliorates high glucose-induced de novo lipogenesis and secretion of apoB containing lipoprotein in HepG2 cells. Overexpression of the SHIP2 dominant negative mutant decreases high glucose-induced apoB containing lipoproteins secretion via reduction in reactive oxygen species generation, JNK phosphorylation and Akt activation. AMPK/mTOR/SREBP1 is the signaling pathway that mediates the effects of SHIP2 modulation on hepatic de novo lipogenesis); Homo sapiens [Gorgani-Firuzjaee 2015b]
- physiological function (isoform SHIP1 inhibits haematopoietic cell proliferation, inhibits Akt signalling and regulates immune cell function in vitro and in vivo); Homo sapiens [Eramo 2016]
- physiological function (isoform SHIP2 functions as oncogene in colorectal cancer by regulating protein kinase B activation); Homo sapiens [Hoekstra 2016]
- physiological function (isoform SHIP2 regulates Akt signalling in metabolic tissues); Homo sapiens [Eramo 2016]
- physiological function (isoforms SHIP2 and SHIP1 have a different hierarchy of binding SH3-domain containing proteins); Homo sapiens [Wisniewski 1999]
- physiological function (overexpression of the wild-ype SHIP2 gene leads to a higher total lipid content (28%) compared to control, whereas overexpression of the dominant negative SHIP2 gene reduces total lipid content in oleate treated cells by 40%. Overexpression of SHIP2 wild-type also leads to a significant increase in both secretion of apoB100 containing lipoproteins and de novo lipogenesis. Overexpression of the SHIP2 dominant negative gene prevents oleate-induced de novo lipogenesis and secretion of apoB100 containing lipoproteins in HepG2 cells); Homo sapiens [Gorgani-Firuzjaee 2015a]
- physiological function (the Src homology 2 domain containing inositol 5-phosphatase SHIP2 is recruited to the epidermal growth factor receptor and dephosphorylates phosphatidylinositol 3,4,5-trisphosphate in epidermal growth factor-stimulated COS-7 cells); Homo sapiens [Pesesse 2001]
- physiological function (the enzyme SHIP2 recruits Mena, but not vasodilator-stimulated phosphoprotein, to invadopodia); Homo sapiens [Rajadurai 2016]
- physiological function (the enzyme acts as a negative regulator of immune response and haematopoietic progenitor cell proliferation/survival, and as an inducer of cellular apoptosis. Isoform SHIP-1 is also implicated both as a haematopoietic tumour suppressor and activator); Homo sapiens [Dempke 2018]
- physiological function (the enzyme acts as a negative regulator of immune response and haematopoietic progenitor cell proliferation/survival, and as an inducer of cellular apoptosis. Isoform SHIP-2 is a negative regulator of glucose homeostasis and is involved in the maturation and activation of mast cells as well as in phagocytosis directed by Fc receptors for immunoglobulin G, thus regulating allergic reactions and antibacterial defense); Homo sapiens [Dempke 2018]
- physiological function (the enzyme is involved in insulin signalling); Homo sapiens [Thomas 2017]
- physiological function (the enzyme's activity controls 1-phosphatidyl-1D-myo-inositol 3,4,5-trisphosphate binding by RAP1 and, thus, transcriptional silencing of variant surface glycoprotein genes); Trypanosoma brucei [Cestari 2019]

Expression:
- enzyme activity is not increased after thrombin stimulation of COS-7 cells; Homo sapiens [Giuriato 1997]
- down-regulated (virusecurinine, a plant alkaloid, downregulates enzyme expression); Homo sapiens [Thomas 2017]
- up-regulated (enzyme activity is stimulated by the macrophage colony-stimulating factor); Homo sapiens [Lioubin 1996]
- up-regulated (enzyme expression is increased in colorectal cancer tissue in comparison to adjacent normal tissue); Homo sapiens [Hoekstra 2016]
- up-regulated (the enzyme is stimulated by 50 ng/ml epidermal growth factor); Homo sapiens [Pesesse 2001]

Localisation:
- cytoplasm (isoform SHIP2); Homo sapiens [Ramos 2018]
- cytosol; Homo sapiens, Rattus norvegicus [Jackson 1995, Woscholski 1995]
- membrane; Homo sapiens, Mus musculus [Jackson 1995, Zwaenepoel 2010, Paternotte 2005]
- nucleus; Trypanosoma brucei [Cestari 2019]
- plasma membrane; Homo sapiens, Chlorocebus aethiops [Pesesse 2001, Ooms 2009, Elong Edimo 2016, Dempke 2018]
- soluble; Rattus norvegicus [Woscholski 1997]

Source tissue:
- 1321-N1 cell; Homo sapiens [Ramos 2018, Elong Edimo 2016]
- 3T3-L1 cell; Homo sapiens [Thomas 2017]
- B6SUtA1 cell; Mus musculus [Damen 1996]
- blood platelet; Homo sapiens [Jackson 1995, Giuriato 1997]
- bone marrow; Mus musculus [Damen 1996]
- brain; Homo sapiens, Rattus norvegicus [Drayer 1996b, Woscholski 1995, Woscholski 1997]
- breast cancer cell; Homo sapiens [Thomas 2017, Ghosh 2018]
- BT-20 cell; Homo sapiens [Ghosh 2018]
- BT-549 cell; Homo sapiens [Ghosh 2018]
- C2C12 cell; Mus musculus [Ijuin 2012]
- Caco-2 cell; Homo sapiens [Hoekstra 2016]
- chronic myelogenous leukemia progenitor cell; Homo sapiens [Wisniewski 1999]
- Colo-320 cell; Homo sapiens [Hoekstra 2016]
- colonic epithelial cell; Homo sapiens [Hoekstra 2016]
- colorectal cancer cell; Homo sapiens [Hoekstra 2016]
- COS-1 cell; Chlorocebus aethiops [Ooms 2009]
- FDC-P1 cell; Homo sapiens [Lioubin 1996]
- glioblastoma cell; Homo sapiens [Ramos 2018, Elong Edimo 2016]
- HCC-38 cell; Homo sapiens [Ghosh 2018]
- HCT-116 cell; Homo sapiens [Hoekstra 2016]
- HEK-293T cell; Homo sapiens [Gorgani-Firuzjaee 2015a]
- HeLa cell; Homo sapiens [Zwaenepoel 2010, Thomas 2017]
- hematopoietic cell; Homo sapiens [Pesesse 1998]
- Hep-G2 cell; Homo sapiens [Gorgani-Firuzjaee 2015a, Gorgani-Firuzjaee 2015b]
- HL-60 cell; Homo sapiens [Wisniewski 1999]
- K-562 cell; Homo sapiens [Wisniewski 1999, Thomas 2017]
- laryngeal squamous cell carcinoma cell; Homo sapiens [Thomas 2017]
- LN-229 cell; Homo sapiens [Elong Edimo 2016]
- LS-174T cell; Homo sapiens [Hoekstra 2016]
- lung; Mus musculus [Damen 1996]
- M-07 cell; Homo sapiens [Wisniewski 1999]
- M-07 cell (subline R10+ cell); Homo sapiens [Wisniewski 1999]
- M-07 cell (subline R10- cell); Homo sapiens [Wisniewski 1999]
- MCF-7 cell; Homo sapiens [Ghosh 2018]
- MDA-MB-231 cell; Homo sapiens [Thomas 2017, Rajadurai 2016, Ghosh 2018]
- MDA-MB-468 cell; Homo sapiens [Ghosh 2018]
- MEF cell; Mus musculus [Paternotte 2005]
- neutrophil; Danio rerio [Kuehbacher 2012]
- placenta; Homo sapiens [Drayer 1996a, Drayer 1996b]
- plasma; Homo sapiens [Tu 2014]
- RKO cell; Homo sapiens [Hoekstra 2016]
- RWLeu-4 cell; Homo sapiens [Wisniewski 1999]
- skeletal muscle; Mus musculus [Damen 1996]
- spleen; Mus musculus [Damen 1996]
- T-47D cell; Homo sapiens [Ghosh 2018]
- testis; Mus musculus [Damen 1996]
- TF-1 cell; Homo sapiens [Wisniewski 1999]
- U-251 cell; Homo sapiens [Thomas 2017]
- U-87MG cell; Homo sapiens [Ramos 2018]

References:
[Jackson 1995] Jackson, S.P.; Schoenwaelder, S.M.; Matzaris, M.; Brown, S.; Mitchell, C.A. Phosphatidylinositol 3,4,5-trisphosphate is a substrate for the 75 kDa inositol polyphosphate 5-phosphatase and a novel 5-phosphatase which forms a complex with the p85/p110 form of phosphoinositide 3-kinase (1995), EMBO J., 14, 4490-4500.
[Vandeput 2006] Vandeput, F.; Backers, K.; Villeret, V.; Pesesse, X.; Erneux, C. The influence of anionic lipids on SHIP2 phosphatidylinositol 3,4,5-trisphosphate 5-phosphatase activity (2006), Cell. Signal., 18, 2193-2199.
[Drayer 1996a] Drayer, A.L.; Pesesse, X.; De Smedt, F.; Woscholski, R.; Parker, P.; Erneux, C. Cloning and expression of a human placenta inositol 1,3,4,5-tetrakisphosphate and phosphatidylinositol 3,4,5-trisphosphate 5-phosphatase (1996), Biochem. Biophys. Res. Commun., 225, 243-249.
[Drayer 1996b] Drayer, A.; Pesesse, X.; De Smedt, F.; Communi, D.; Moreau, C.; Erneux, C. The family of inositol and phosphatidylinositol polyphosphate 5-phosphatases (1996), Biochem. Soc. Trans., 24, 1001-1005.
[Wisniewski 1999] Wisniewski, D.; Strife, A.; Swendeman, S.; Erdjument-Bromage, H.; Geromanos, S.; Kavanaugh, W.M.; Tempst, P.; Clarkson, B. A novel SH2-containing phosphatidylinositol 3,4,5-trisphosphate 5-phosphatase (SHIP2) is constitutively tyrosine phosphorylated and associated with src homologous and collagen gene (SHC) in chronic myelogenous leukemia progenitor cells (1999), Blood, 93, 2707-2720.
[Zwaenepoel 2010] Zwaenepoel, K.; Goris, J.; Erneux, C.; Parker, P.J.; Janssens, V. Protein phosphatase 2A PR130/Balpha1 subunit binds to the SH2 domain-containing inositol polyphosphate 5-phosphatase 2 and prevents epidermal growth factor (EGF)-induced EGF receptor degradation sustaining EGF-mediated signaling (2010), FASEB J., 24, 538-547.
[Paternotte 2005] Paternotte, N.; Zhang, J.; Vandenbroere, I.; Backers, K.; Blero, D.; Kioka, N.; Vanderwinden, J.M.; Pirson, I.; Erneux, C. SHIP2 interaction with the cytoskeletal protein Vinexin (2005), FEBS J., 272, 6052-6066.
[Pesesse 1998] Pesesse, X.; Moreau, C.; Drayer, A.L.; Woscholski, R.; Parker, P.; Erneux, C. The SH2 domain containing inositol 5-phosphatase SHIP2 displays phosphatidylinositol 3,4,5-trisphosphate and inositol 1,3,4,5-tetrakisphosphate 5-phosphatase activity (1998), FEBS Lett., 437, 301-303.
[Lioubin 1996] Lioubin, M.N.; Algate, P.A.; Tsai, S.; Carlberg, K.; Aebersold, A.; Rohrschneider, L.R. p150Ship, a signal transduction molecule with inositol polyphosphate-5-phosphatase activity (1996), Genes Dev., 10, 1084-95.
[Woscholski 1995] Woscholski, R.; Waterfield, M.D.; Parker, P.J. Purification and biochemical characterization of a mammalian phosphatidylinositol 3,4,5-trisphosphate 5-phosphatase (1995), J. Biol. Chem., 270, 31001-31007.
[Giuriato 1997] Giuriato, S.; Payrastre, B.; Drayer, A.L.; Plantavid, M.; Woscholski, R.; Parker, P.; Erneux, C.; Chap, H. Tyrosine phosphorylation and relocation of SHIP are integrin-mediated in thrombin-stimulated human blood platelets (1997), J. Biol. Chem., 272, 26857-26863.
[Woscholski 1997] Woscholski, R.; Finan, P.M.; Radley, E.; Totty, N.F.; Sterling, A.E.; Hsuan, J.J.; Waterfield, M.D.; Parker, P.J. Synaptojanin is the major constitutively active phosphatidylinositol-3,4,5-trisphosphate 5-phosphatase in rodent brain (1997), J. Biol. Chem., 272, 9625-9628.
[Pesesse 2001] Pesesse, X.; Dewaste, V.; De Smedt, F.; Laffargue, M.; Giuriato, S.; Moreau, C.; Payrastre, B.; Erneux, C. The Src homology 2 domain containing inositol 5-phosphatase SHIP2 is recruited to the epidermal growth factor (EGF) receptor and dephosphorylates phosphatidylinositol 3,4,5-trisphosphate in EGF-stimulated COS-7 cells (2001), J. Biol. Chem., 276, 28348-28355.
[Ooms 2009] Ooms, L.M.; Dyson, J.M.; Kong, A.M.; Mitchell, C.A. Analysis of phosphatidylinositol 3,4,5 trisphosphate 5-phosphatase activity by in vitro and in vivo assays (2009), Methods Mol. Biol., 462, 223-239.
[Damen 1996] Damen, J.E.; Liu, L.; Rosten, P.; Humphries, R.K.; Jefferson, A.B.; Majerus, P.W.; Krystal, G. The 145-kDa protein induced to associate with Shc by multiple cytokines is an inositol tetraphosphate and phosphatidylinositol 3,4,5-triphosphate 5-phosphatase (1996), Proc. Natl. Acad. Sci. USA, 93, 1689-1693.
[Kuehbacher 2012] Kuehbacher, A.; Dambournet, D.; Echard, A.; Cossart, P.; Pizarro-Cerda, J. Phosphatidylinositol 5-phosphatase oculocerebrorenal syndrome of Lowe protein (OCRL) controls actin dynamics during early steps of Listeria monocytogenes infection (2012), J. Biol. Chem., 287, 13128-13136.
[Ijuin 2012] Ijuin, T.; Takenawa, T. Regulation of insulin signaling and glucose transporter 4 (GLUT4) exocytosis by phosphatidylinositol 3,4,5-trisphosphate (PIP3) phosphatase, skeletal muscle, and kidney enriched inositol polyphosphate phosphatase (SKIP) (2012), J. Biol. Chem., 287, 6991-6999.
[Tu 2014] Tu, W.J.; Liu, X.Y.; Dong, H.; Yu, Y.; Wang, Y.; Chen, H. Phosphatidylinositol-3,4,5-trisphosphate 5-phosphatase 1: a meaningful and independent marker to predict stroke in the Chinese population (2014), J. Mol. Neurosci., 52, 507-514.
[Ramos 2018] Ramos, A.R.; Elong Edimo, W.; Erneux, C. Phosphoinositide 5-phosphatase activities control cell motility in glioblastoma Two phosphoinositides PI(4,5)P2 and PI(3,4)P2 are involved (2018), Adv. Biol. Regul., 67, 40-48 .
[Gorgani-Firuzjaee 2015a] Gorgani-Firuzjaee, S.; Adeli, K.; Meshkani, R. Inhibition of SH2-domain-containing inositol 5-phosphatase (SHIP2) ameliorates palmitate induced-apoptosis through regulating Akt/FOXO1 pathway and ROS production in HepG2 cells (2015), Biochem. Biophys. Res. Commun., 464, 441-446 .
[Eramo 2016] Eramo, M.J.; Mitchell, C.A. Regulation of PtdIns(3,4,5)P3/Akt signalling by inositol polyphosphate 5-phosphatases (2016), Biochem. Soc. Trans., 44, 240-252 .
[Russo 2015] Russo, C.M.; Adhikari, A.A.; Wallach, D.R.; Fernandes, S.; Balch, A.N.; Kerr, W.G.; Chisholm, J.D. Synthesis and initial evaluation of quinoline-based inhibitors of the SH2-containing inositol 5-phosphatase (SHIP) (2015), Bioorg. Med. Chem. Lett., 25, 5344-5348 .
[Thomas 2017] Thomas, M.P.; Erneux, C.; Potter, B.V. SHIP2 structure, function and inhibition (2017), ChemBioChem, 18, 233-247 .
[Le Coq 2017] Le Coq, J.; Camacho-Artacho, M.; Velazquez, J.V.; Santiveri, C.M.; Gallego, L.H.; Campos-Olivas, R.; Doelker, N.; Lietha, D. Structural basis for interdomain communication in SHIP2 providing high phosphatase activity (2017), eLife, 6, e26640 .
[Gorgani-Firuzjaee 2015b] Gorgani-Firuzjaee, S.; Meshkani, R. SH2 domain-containing inositol 5-phosphatase (SHIP2) inhibition ameliorates high glucose-induced de-novo lipogenesis and VLDL production through regulating AMPK/mTOR/SREBP1 pathway and ROS production in HepG2 cells (2015), Free Radic. Biol. Med., 89, 679-689 .
[Rajadurai 2016] Rajadurai, C.V.; Havrylov, S.; Coelho, P.P.; Ratcliffe, C.D.; Zaoui, K.; Huang, B.H.; Monast, A.; Chughtai, N.; Sangwan, V.; Gertler, F.B.; Siegel, P.M.; Park, M. 5-Inositol phosphatase SHIP2 recruits Mena to stabilize invadopodia for cancer cell invasion (2016), J. Cell Biol., 214, 719-734 .
[Elong Edimo 2016] Elong Edimo, W.; Ghosh, S.; Derua, R.; Janssens, V.; Waelkens, E.; Vanderwinden, J.M.; Robe, P.; Erneux, C. SHIP2 controls plasma membrane PI(4,5)P2 thereby participating in the control of cell migration in 1321 N1 glioblastoma cells (2016), J. Cell Sci., 129, 1101-1114 .
[Ghosh 2018] Ghosh, S.; Scozzaro, S.; Ramos, A.R.; Delcambre, S.; Chevalier, C.; Krejci, P.; Erneux, C. Inhibition of SHIP2 activity inhibits cell migration and could prevent metastasis in breast cancer cells (2018), J. Cell Sci., 131, jcs216408.
[Cestari 2019] Cestari, I.; McLeland-Wieser, H.; Stuart, K. Nuclear phosphatidylinositol 5-phosphatase is essential for allelic exclusion of variant surface glycoprotein genes in trypanosomes (2019), Mol. Cell. Biol., 39, e00395-18 .
[Dempke 2018] Dempke, W.C.M.; Uciechowski, P.; Fenchel, K.; Chevassut, T. Targeting SHP-1, 2 and SHIP pathways a novel strategy for cancer treatment? (2018), Oncology, 95, 257-269 .
[Hoekstra 2016] Hoekstra, E.; Das, A.M.; Willemsen, M.; Swets, M.; Kuppen, P.J.; van der Woude, C.J.; Bruno, M.J.; Shah, J.P.; Ten Hagen, T.L.; Chisholm, J.D.; Kerr, W.G.; Peppelenbosch, M.P.; Fuhler, G.M. Lipid phosphatase SHIP2 functions as oncogene in colorectal cancer by regulating PKB activation (2016), Oncotarget, 7, 73525-73540 .
[Le Coq 2016] Le Coq, J.; Heredia Gallego, L.; Lietha, D. Expression, purification, crystallisation and X-ray crystallographic analysis of a truncated form of human Src homology 2 containing inositol 5-phosphatase 2 (2016), Protein J., 35, 225-230 .